MNXR136314: stearoyl-lipoteichoic acid synthesis (n=24), unlinked, D-alanine substituted

Reaction: 24 D-alanine + 24 ATP + Stearoyllipoteichoic acid (n=24), linked, unsubstituted = 24 diphosphate + 24 AMP + Stearoyllipoteichoic acid (n=24), linked, D-alanine substituted
Not balanced or not checked.
Compounds:
- D-alanine (MNXM1105731; chebi:57416), C3H7NO2, charge 0, SMILES C[C@@H]([NH3+])C(=O)[O-]
- ATP (MNXM3; chebi:30616), C10H12N5O13P3, charge -4, SMILES NC1=NC=NC2=C1N=CN2[C@@H]1O[C@H](COP(=O)([O-])OP(=O)([O-])OP(=O)([O-])[O-])[C@@H](O)[C@H]1O
- Stearoyllipoteichoic acid (n=24), linked, unsubstituted (MNXM5933; seedM:cpd15748)
- diphosphate (MNXM11; chebi:33019), HO7P2, charge -3, SMILES [H]OP(=O)([O-])OP(=O)([O-])[O-]
- AMP (MNXM728294; chebi:456215), C10H12N5O7P, charge -2, SMILES NC1=NC=NC2=C1N=CN2[C@@H]1O[C@H](COP(=O)([O-])[O-])[C@@H](O)[C@H]1O
- Stearoyllipoteichoic acid (n=24), linked, D-alanine substituted (MNXM9120; seedM:cpd15775)

The same reaction in each source database:
- ModelSEED rxn10318 (stearoyl-lipoteichoic acid synthesis (n=24), unlinked, D-alanine substituted): 24 ATP + 24 D-Alanine + Stearoyllipoteichoic acid (n=24), linked, unsubstituted = 24 PPi + 24 AMP + 48 H+ + Stearoyllipoteichoic acid (n=24), linked, D-alanine substituted
